ZF-HD_TRANSCRIPTION_FACTOR_FAMILY
Arabidopsis thaliana, PlantGSEA

ZF-HD Transcription Factor Family

Collection: other

Genes (15):
HB27, HB32, HB24, HB31, HB21, HB23, HB25, HB33, HB22, MIF1, HB26, ZFHD1, HB34, HB30, HB28
